A biochemical reaction

## Equation
Protein dithiol + Glutathione disulfide <=> Protein disulfide + 2 Glutathione

## Compounds
Glutathione (C00051, C10H17N3O6S)
Glutathione disulfide (C00127, C20H32N6O12S2)
Protein dithiol (C02315, C7H11N3O3S2R2)
Protein disulfide (C02582, C7H9N3O3S2R2)

## Substrate-product pairs
Glutathione / Glutathione disulfide (RC00011)
Protein dithiol / Protein disulfide (RC00013)

## Pathways
Glutathione metabolism (map00480)
Metabolic pathways (map01100)

This reaction is glutathione:protein-disulfide oxidoreductase.
KEGG reaction R03915

## Enzymes
protein-disulfide reductase (glutathione) (EC 1.8.4.2)

## Orthologs
protein-disulfide reductase (glutathione) (TXNDC12, K05360): human TXNDC12

## Cross-references
RHEA: 21067
